Pathway figure: DNA damage-induced p53 pathway and how other tumor suppressors are connected to activate cell cycle arrest, senescence, or apoptosis to prevent cellular transformation
Paper: Tumor Suppressor Inactivation in the Pathogenesis of Adult T-Cell Leukemia. Christophe Nicot. J Oncol. 2015;2015:183590. PMC4478360, F1

Caption: Schematic representation of DNA damage-induced p53 pathway and how other tumor suppressors are connected to activate cell cycle arrest, senescence, or apoptosis to prevent cellular transformation.
